RHEA:65216: 3-oxododecanoyl-CoA + H2O = 3-oxododecanoate + CoA + H(+)

Left side:
- 3-oxododecanoyl-CoA [3-oxolauroyl-CoA(4−)]: CHEBI:62615; formula C33H52N7O18P3S, charge -4; SMILES CCCCCCCCCC(=O)CC(=O)SCCNC(=O)CCNC(=O)[C@H](O)C(C)(C)COP(=O)([O-])OP(=O)([O-])OC[C@H]1O[C@@H](n2cnc3c(N)ncnc32)[C@H](O)[C@@H]1OP(=O)([O-])[O-]
- H2O [water]: CHEBI:15377; formula H2O, charge 0; SMILES O
Right side:
- 3-oxododecanoate: CHEBI:29743; formula C12H21O3, charge -1; SMILES CCCCCCCCCC(=O)CC(=O)[O-]
- CoA [coenzyme A(4−)]: CHEBI:57287; formula C21H32N7O16P3S, charge -4; SMILES CC(C)(COP(=O)([O-])OP(=O)([O-])OC[C@H]1O[C@@H](n2cnc3c(N)ncnc32)[C@H](O)[C@@H]1OP(=O)([O-])[O-])[C@@H](O)C(=O)NCCC(=O)NCCS
- H(+) [hydron]: CHEBI:15378; formula H, charge 1; SMILES [H+]
Reaction SMILES (left to right): CCCCCCCCCC(=O)CC(=O)SCCNC(=O)CCNC(=O)[C@H](O)C(C)(C)COP(=O)([O-])OP(=O)([O-])OC[C@H]1O[C@@H](N2C=NC3=C2N=CN=C3N)[C@H](O)[C@@H]1OP(=O)([O-])[O-].[H]O[H]>>CCCCCCCCCC(=O)CC(=O)[O-].CC(C)(COP(=O)([O-])OP(=O)([O-])OC[C@H]1O[C@@H](N2C=NC3=C2N=CN=C3N)[C@H](O)[C@@H]1OP(=O)([O-])[O-])[C@@H](O)C(=O)NCCC(=O)NCCS.[H+]
Status: approved, chemically balanced.
Gene Ontology function: GO:0052815 medium-chain fatty acyl-CoA hydrolase activity
Specific form of: a medium-chain fatty acyl-CoA + H2O = a medium-chain fatty acid + CoA + H(+) (RHEA:68184)

Enzymes curated in Swiss-Prot (2 proteins, 2 organisms):
- Escherichia coli (strain K12): tesB, Acyl-CoA thioesterase 2 (P0AGG2; physiological direction left-to-right; experimental; PMID:20547355)
- Escherichia coli O157:H7: tesB, Acyl-CoA thioesterase 2 (P0AGG3; physiological direction left-to-right; by similarity)

Literature: PMID:20547355
